Organism: Staphylococcus aureus (strain JH9)

Sub-pathway: S-adenosyl-L-methionine from L-methionine
Step 1 of 1: S-adenosylmethionine synthase, gene metK (SaurJH9_1841), UniProt A5ITV6, EC 2.5.1.6
  L-methionine + ATP + H2O = S-adenosyl-L-methionine + phosphate + diphosphate [RHEA:21080]
  Cofactors: Mg(2+), K(+)
  Location: Cytoplasm
  Evidence for the pathway: by sequence model

Pathway: S-adenosyl-L-methionine biosynthesis (amino-acid biosynthesis) in Staphylococcus aureus (strain JH9).
